FARP2: pathway-derived functional interactions
Reactome functional interaction network. Organism: Homo sapiens.

FARP2 acts on [activation] CDC42.
FARP2 acts on [catalysis] RAC1.
FARP2 is acted on by [activation] RAP1A, RAP1B, SRC.
FARP2 is functionally linked, without direction, to [same complex, shared input] FYN, NRP1, PIP5K1C, PLXNA1, PLXNA2, PLXNA3, PLXNA4.
FARP2 is functionally linked, without direction, to [shared input] SEMA3A, TLN1.